Type: synthetic organic, approved drug

Targets:
1. K2P10.1 [KCNK10] (activator, non-selective; human; studied at 1-5 mM; PMID 10880510)
2. K2P12.1 [KCNK12] (inhibitor, non-selective; human; PMID 25148687)
3. K2P13.1 [KCNK13] (inhibitor; human; studied at ~5 mM; PMID 25148687)
4. K2P2.1 [KCNK2] (activator, non-selective; human; studied at 1-5 mM; PMID 10321245)
5. K2P3.1 [KCNK3] (activator; human; studied at 1-10 mM; PMID 20519544)
6. K2P3.1 [Kcnk3] (activator, positive, non-selective; pEC50 3.0; rat; studied at 1-10 mM; PMID 11850453, 9687497)
7. K2P5.1 [KCNK5] (activator; pIC50 3.7; human; PMID 10839924)
8. K2P9.1 [KCNK9] (activator, non-selective; human; studied at 1-5 mM; PMID 11886861)
9. Kir3.2 (gating inhibitor, antagonist; pIC50 4.2; PMID 11455015)
10. Kv2.1 [Kcnb1] (channel blocker; pEC50 3.5; rat; PMID 8638845)
11. TRPM3 [TRPM3] (channel blocker, antagonist; pIC50 3.3; human; PMID 31987857)

Ligand: halothane